Curated chemical-gene interactions, Comparative Toxicogenomics Database
Organism: Homo sapiens

Effects on cell and tissue processes:
- [aristolochic acid I affects cellular metabolic process] which results in increased abundance of the compound, in Kidney, Cell Line (PMID 33212167)

Compound: voglibose (MeSH C102817)
